Carboxybiotin-BCCP (cpd26673) in ModelSEED biochemistry

MetaCyc Carboxybiotin-BCCP

Formed in:
- ATP + H2CO3 + BCCP-dimers <=> ADP + Phosphate + H+ + Carboxybiotin-BCCP (rxn19235, EC 6.3.4.14)
- ATP + CO2 + BCCP-dimers <=> ADP + Phosphate + Carboxybiotin-BCCP (rxn27736, EC 6.3.4.14)
Consumed in:
- Acetyl-CoA + Carboxybiotin-BCCP <=> Malonyl-CoA + BCCP-dimers (rxn26091, EC 6.4.1.2)